YqhC regulon
Escherichia coli K-12 MG1655, RegulonDB 14.5

The YqhC transcriptional activator directly binds to the promoter region of the yqhD gene, which contains the SoxS-like binding sequence as well as a 24-bp palindrome . YqhC also regulates dkgA expression . The yqhD and dkgA genes encode NADPH-dependent oxidoreductases, and both are involved in furfural reduction . YqhC belongs to the AraC/XylS transcriptional activator family, as it shows 13.6% amino acid identity with AraC . The identity of the intracellular signal for YqhC is yet to be discovered . Closely related bacteria contain yqhC, yqhD, and dkgA orthologs in the same arrangement as in Escherichia coli LY180. On the other hand, orthologs of yqhC are also present in more distantly related Gram-negative bacteria . It is probable that YqhC regulates its own expression, since it is inducible by furfural .

Encoded by: yqhC
Also called: YqhC
Active forms: YqhC
Regulator type: transcription factor
Targets: 2 genes (2 activated, 0 repressed, 0 both)
Site symmetry: inverted-repeat
Sequences: binding site in capitals, flanks in lower case

Regulated transcription units and genes:
- yqhD-dkgA (promoter yqhDp, sigma70): yqhD, NADPH-dependent aldehyde reductase YqhD; dkgA, methylglyoxal reductase DkgA
    activator, site attttgtagcATTTCTCCAGCACTCTGGAGAAATaggcaagaca at -73.5 from the transcription start; confirmed evidence (binding of purified proteins; site mutation; gene expression analysis; high-throughput dna affinity purification (dap) sequencing; high-throughput genomic selex-chip evidence). PMID 20543070, 20676725, 34824476, 34220787
    activator, site actctggagaAATAGGCAAGACATTGGCAGAAATgagcattgag at -52.5 from the transcription start; strong evidence (site mutation; gene expression analysis; high-throughput dna affinity purification (dap) sequencing; high-throughput genomic selex-chip evidence). PMID 20543070, 20676725, 34824476, 34220787
